Nickel
Cricetulus griseus, Comparative Toxicogenomics Database, MeSH D009532

Nickel results in increased methylation of protein:
- H3-4 (PMID 16648469)
